Proposed alchivemycin biosynthetic pathway
Draft genome sequence of Streptomyces sp. TP-A0867, an alchivemycin producer. Hisayuki Komaki, et al. Stand Genomic Sci. 2016;11:85. PMC5078962, Fig. 4
